phosphatidate metabolism, as a signaling molecule

Organisms with evidence: Arabidopsis thaliana, Catharanthus roseus, Triticum aestivum
Source: PlantCyc 17.0

Reaction steps:
1. a 1,2-diacyl-sn-glycerol 3-pyrophosphate + H2O => a phosphatidate + phosphate + H+ (EC 3.6.1.75; RXN-11277)
   enzyme: diacylglycerol diphosphate phosphatase [Arabidopsis thaliana], encoded by LPP1 (AT2G01180), LPP2 (AT1G15080); evidence: PMID 11278556. Note: Two isoforms of lipid phosphate phosphatase exist in Arabidopsis. The two isoforms take both a 1,2-diacyl-sn-glycerol 3-diphosphate (DGPP) and a 1,2-diacyl-sn-glycerol-3-phosphate as substrates. Isoform LPP1 has a preference of DGPP for substrate, whereas isoform LPP2 does not have preference over the two substrates.
   follows step 5
2. a 1-phosphatidyl-1D-myo-inositol 4,5-bisphosphate + H2O => a 1,2-diacyl-sn-glycerol + D-myo-inositol (1,4,5)-trisphosphate + H+ (EC 3.1.4.11; 3.1.4.11-RXN)
   enzyme: phospholipase C [Arabidopsis thaliana], encoded by G-1101; located in membrane; evidence: PMID 11377433. Note: In plants, two types of PLC have been reported. Type I is in the cytosol and it hydrolyzes phosphotidylinositol (PI) and requires milimolar Ca 2+. Type II is in the plasma membrane which hydrolyzes phosphotidylinositol-4,5-bisphosphate (PIP2) and requires micromolar Ca2+. AtPLC2 is a type II PLC. Its catalytic activity has been proved in E.coli.
   enzyme: phosphatidylinositol 4,5-bisphosphate lipase C [Triticum aestivum], gene not recorded; activated by Mg2+, Ca2+; inhibited by Mn2+; evidence: PMID 1310875. Note: A phospholipase C was partially purified from highly purified wheat plasma membranes. The wheat phospholipase C acts on both phosphatidylinositol 4,5-bisphosphate, PI(4,5)P2, and phosphatidylinositol 4-phosphate (PI4P). The specific activities towards PI(4,5)P2 and PI4P were 10 umol/min/mg and 5 umol/min/mg, respectively. Phosphatidylinositol was not accepted as a substrate. The enzyme had an absolute requirement of Ca2+ for basal activity with both substrates. Mg2+ further enhanced the enzyme activities.
   enzyme: phospholipase C [Arabidopsis thaliana], gene not recorded; evidence: PMID 7732004. Note: The catalytic activity of AtPLC1 was demonstrated in E.coli. It is able to hydrolyze phosphotidylinositol-4,5-bisphosphate (PIP2), and the enzyme activity requires micromolar Ca2+.
3. ATP + a 1,2-diacyl-sn-glycerol => H+ + a phosphatidate + ADP (EC 2.7.1.107; DIACYLGLYKIN-RXN)
   enzyme: diacylglycerol kinase [Catharanthus roseus], gene not recorded; activated by a phosphatidylinositol, deoxycholate, Triton X-100, a cardiolipin, a phosphatidylglycerol; evidence: PMID 16668739. Note: A diacylglycerol kinase (DAG kinase) activity was found in the plasma membrane fraction of cultured Catharanthus roseus cells. The DAG kinase is an intrinsic membrane protein since no activity was found in the cytosol. DAG kinase activity was dependent on phospholipids, including negatively charged ones such as phosphatidylinositol and phosphatidylglycerol, as well as bisphosphatidylglycerol. Enzyme activity was also dependent on the presence of deoxycholate and Triton X-100. Maximum activity was achieved with an addition of a combination of phospholipid, deoxycholate and Triton X-100. The DAG kinase used both ATP and GTP equally well.
   enzyme: diacylglycerol kinase [Arabidopsis thaliana], encoded by AT5G63770, AT4G30340; evidence: PMID 16081412. Note: The Arabidopsis genome contains 7 candidate diacylglycerol kinase (DAG kinase) genes. Two of them, AtDGK2 (At5G63770) and AtDGK7 (At4G30340) were characterized and shown for DAG kinase activities in vitro. The specific activities of AtDGK2 and AtDGK7 were in the range of 0.5-3 pmol/min/ug. Both enzymes phosphorylated DAG species that are physiologically important in plants, including 1,2-dioleoyl-sn-glycerol, 1-palmitoyl-2-oleoyl-sn-glycerol, 1-oleoyl-2-palmitoyl-sn-glycerol, and 1-stearoyl-2-linoleoyl-sn-glycerol.
4. a phosphatidylcholine + H2O => a phosphatidate + choline + H+ (EC 3.1.4.4; PHOSCHOL-RXN)
   enzyme: phospholipase D [Arabidopsis thaliana], encoded by AT4G35790; located in membrane; evidence: PMID 11706190. Note: The highest activity of PLD delta was detected in the plasma membrane of old leaf, stem, flower and root. As a unique isoform of PLD, PLD delta is the only oleate dependent isoform.
   enzyme: phospholipase D [Arabidopsis thaliana], gene not recorded (protein AT3G15730-CPLX); located in membrane; evidence: PMID 10198096, 11891260. Note: Five isoforms of phospholipase D, alpha, beta, gamma, delta, and zeta, have been reported and their catalytic activities have been demonstrated in E.coli. These isoforms are classified based upon their requirements of Ca2+ for activity, dependence on phosphotidyl-4,5-bisphosphate (PIP2), and dependence on other phospholipids for activity. PLDα requires milimolar Ca2+, is PIP2-independent, and does not require binding of other phospholipids for activity. Its highest activity was detected in the plasma membrane.
   enzyme: phospholipase D [Arabidopsis thaliana], encoded by PLD epsilon (AT1G55180); located in plasma membrane (sensu Viridiplantae)
   enzyme: phospholipase D [Arabidopsis thaliana], gene not recorded (protein AT4G11850-CPLX); evidence: PMID 10198096. Note: The enzyme activity of PLD gamma was detected in the plasma membrane, intracellular membrane, clathrin-coated vesicles, mitochondria, and nuclei. Its highest activity was found in old, senescing leaves.
   enzyme: phospholipase D [Arabidopsis thaliana], gene not recorded (protein AT2G42010-CPLX); evidence: PMID 10198096. Note: PLD β also hydrolyzes phosphatidylethanoamine, phosphatidylglycerol, phosphatidylserine, and N-acylphosphatidylethanoamine. Activity requires the binding of PIP2 and phosphatidylethanoamine, and requires micromolar Ca2+ concentration [PMID 10198096, 11891260].
   enzyme: phospholipase D [Arabidopsis thaliana], gene not recorded (protein AT3G16785-CPLX); evidence: PMID 11891260. Note: PLD zeta is the only Ca2+ independent PLD isoform. It however requires PIP2 for activity.
   enzyme: phospholipase D [Ricinus communis], encoded by L33686
5. a phosphatidate + ATP <=> a 1,2-diacyl-sn-glycerol 3-pyrophosphate + ADP (EC 2.7.4; RXN-13336)
   enzyme: phosphatidate kinase [Catharanthus roseus], gene not recorded; activated by Mg2+; inhibited by deoxycholate; evidence: PMID 12231900, 12232252. Note: A phosphatidate kinase (PA kinase) activity was detected from cell suspension cultures of Catharanthus roseus. PA kinase activity was also detected from 16 other plant species, spanning across the entire plant kingdom. Interestingly, it was not detected in mammals. The PA kinase of Catharanthus roseus was partially purified and its properties were further characterized. The kinase activity was very specific for phosphatidate. Neither lysophosphatidate nor other lipids tested was phosphorylated. Specific enzyme activities (in the range of 3-4 umol/min/mg) were comparable towards difference species of PA tested, including dipalmitoyl, distearoyl, dioleoyl, and 1-stearoyl-2-arachidonoyl PA.The enzyme accepted either ATP or GTP, with Km values of 12 and 18 uM, respectively. The enzyme activity depends on the presence of surfactants such as Triton X-100 or beta-octylglucoside.
   follows step 1, 3

Genes (8): LPP1, LPP2, G-1101, AT5G63770, AT4G30340, AT4G35790, PLD epsilon, L33686

Identifier: PWY-7039
Pathway class: Phospholipid Biosynthesis
Expected taxonomic range: Viridiplantae
References: PMID 12231900, 16023886, 19394438, 16469533

Summary:
Phosphatidate (PA) is an intermediate in structural lipid biosynthesis (see phospholipid biosynthesis II and triacylglycerol biosynthesis). PA has also emerged as an important second messenger in plants as it was known for animals. In plants, PA is rapidly and transiently generated in response to a number of biotic (pathogens) and abiotic (such as cold and salt stress) stimulates (reviewed in [PMID 16023886]). Using a so-called differential labeling method, it was shown that there are two pathways, the phospholipase C and diacylglycerol kinase pathway (PLC pathway), and the phospholipase D pathway (PLD pathway), that generate PA as a signaling molecule in response to environmental signals (reviewed in [PMID 19394438]). In the PLC pathway, phosphatidylinositol-4,5-bisphosphate, derived from phosphatidylinositol, is converted to diacylglycerol which is rapidly phosphorylated to PA. In the PLD pathway, PA is directly formed from structural lipid phosphatidylcholine. The two pathways are differentially activated in response to different stimulates [PMID 16023886]. Once formed, PA can be further converted to diacylglycerol pyrophosphate (DGPP) by PA kinase (reviewed in [PMID 16469533]). This is a possible mechanism in PA attenuation. Interestingly, mammals do not seem to have PA kinase activity.
